dodecanedioic acid
Homo sapiens, Comparative Toxicogenomics Database, MeSH C036836

Interactions in context:
- dodecanedioic acid inhibits the reaction [ADH5 protein results in increased reduction of S-Nitrosoglutathione] (PMID 19428350)
